# periplasmic mercuric ion binding protein
KEGG ortholog K08364
Symbol: merP

[Functional classification]
  KEGG Orthology (KO) > Brite Hierarchies > Protein families: signaling and cellular processes > Transporters
  Transporters > Other transporters > Pores ion channels

[Cross-references]
  COG: COG2608
  TC: 1.A.72.1

[References]
  Hamlett NV et al. Roles of the Tn21 merT, merP, and merC gene products in mercury resistance and mercury binding. J Bacteriol 174:6377-85 (1992) PMID:1328156
  Barkay T et al. Bacterial mercury resistance from atoms to ecosystems. FEMS Microbiol Rev 27:355-84 (2003) doi:10.1016/S0168-6445(03)00046-9
  Liebert CA et al. Transposon Tn21, flagship of the floating genome. Microbiol Mol Biol Rev 63:507-22 (1999)
